MNXR146175: Purine-nucleoside phosphorylase (Guanosine)

Reaction: alpha-D-ribose 1-phosphate + guanine = guanosine + phosphate
Mass and charge balanced.
Compounds:
- alpha-D-ribose 1-phosphate (MNXM1103205; chebi:57720), C5H9O8P, charge -2, SMILES O=P([O-])([O-])O[C@H]1O[C@H](CO)[C@@H](O)[C@H]1O
- guanine (MNXM733114; chebi:16235), C5H5N5O, charge 0, SMILES NC1=NC2=C(N=CN2)C(=O)N1
- guanosine (MNXM1103400; chebi:16750), C10H13N5O5, charge 0, SMILES NC1=NC2=C(N=CN2[C@@H]2O[C@H](CO)[C@@H](O)[C@H]2O)C(=O)N1
- phosphate (MNXM9; chebi:43474), HO4P, charge -2, SMILES [H]OP(=O)([O-])[O-]
EC numbers: 2.4.2.1 (purine-nucleoside phosphorylase); 2.4.2.15 (guanosine phosphorylase)

The same reaction in each source database:
- BiGG PUNP3 (Purine-nucleoside phosphorylase (Guanosine)): Guanine + Alpha-D-Ribose 1-phosphate = Guanosine + Phosphate
- BiGG PUNP3_1 (Purine-nucleoside phosphorylase (Guanosine)): Guanine + Alpha-D-Ribose 1-phosphate = Guanosine + H+ + Phosphate
- BiGG PUNP3m (Purine nucleoside phosphorylase Guanosine mitochondrial): Guanine + Alpha-D-Ribose 1-phosphate = Guanosine + Phosphate
- KEGG R02147 (guanosine:phosphate alpha-D-ribosyltransferase): Guanosine + Orthophosphate <=> Guanine + alpha-D-Ribose 1-phosphate
- MetaCyc RXN0-5199: guanosine + phosphate <=> guanine + alpha-D-ribose-1-phosphate
- Rhea 13233: guanosine + phosphate = alpha-D-ribose 1-phosphate + guanine
- SABIO-RK 187: Phosphate + Guanosine = Guanine + alpha-D-Ribose 1-phosphate
- ModelSEED rxn01548 (guanosine:phosphate alpha-D-ribosyltransferase; Purine nucleoside phosphorylase; R02147; guanosine phosphorylase; guanosine:orthophosphate ribosyltransferase; purine-nucleoside phosphorylase (Guanosine); purine-nucleosidephosphorylase-Guanosine): Phosphate + Guanosine = Guanine + Ribose 1-phosphate
- ModelSEED rxn30189 (Purine nucleoside phosphorylase; PNP1_11; guanosine phosphorylase; guanosine:orthophosphate ribosyltransferase; guanosine:phosphate alpha-D-ribosyltransferase; purine-nucleoside phosphorylase (Guanosine); purine-nucleosidephosphorylase-Guanosine): Phosphate + Guanosine = Guanine + Ribose 1-phosphate
- VMH PUNP3: hydrogenphosphate + Guanosine => Guanine + alpha-D-Ribose 1-phosphate
